RPL32 (ribosomal protein L32)
Signalling relations curated in SPIKE. Organism: Homo sapiens.

Member of: Ribosomal proteins (family); 60S ribosomal complex (complex)
Upstream: E2F1 activates (+) RPL32 by transcription regulation. Generated from Curie catalysis cre985 and reaction () [Calzone 2008, PMID 18319725]
Interacts with: RTCA (Y2H) [PMID 17145710]; PELI2 (IP) [PMID 16713569]; FBLN2 (IP) [PMID 16713569]; PSTPIP1 (Y2H) [PMID 17145710, 17353931]; PINX1 (IP) [PMID 17353931]; MAP4K4 [PMID 14743216]; IKBKE (Y2H) [PMID 17145710, 17353931]; PAK2 (Y2H) [PMID 17145710, 17353931]; MAP3K14 (IP) [PMID 14743216]; MAGEB2 (Y2H) [PMID 17145710]; DDX21 (IP) [PMID 17353931]; EIF1B (Y2H) [PMID 17145710]; HLA-B (Y2H) [PMID 17145710, 17353931]